Left side:
- benzoyl-CoA [benzoyl-CoA(4−)]: CHEBI:57369; formula C28H36N7O17P3S, charge -4; SMILES CC(C)(COP(=O)([O-])OP(=O)([O-])OC[C@H]1O[C@@H](n2cnc3c(N)ncnc32)[C@H](O)[C@@H]1OP(=O)([O-])[O-])[C@@H](O)C(=O)NCCC(=O)NCCSC(=O)c1ccccc1
- L-lysyl-[protein]: GENERIC:9752; reactive part L-lysine residue (CHEBI:29969)
Right side:
- N(6)-benzoyl-L-lysyl-[protein]: GENERIC:20154; reactive part N(6)-benzoyl-L-lysine residue (CHEBI:233144)
- CoA [coenzyme A(4−)]: CHEBI:57287; formula C21H32N7O16P3S, charge -4; SMILES CC(C)(COP(=O)([O-])OP(=O)([O-])OC[C@H]1O[C@@H](n2cnc3c(N)ncnc32)[C@H](O)[C@@H]1OP(=O)([O-])[O-])[C@@H](O)C(=O)NCCC(=O)NCCS
- H(+) [hydron]: CHEBI:15378; formula H, charge 1; SMILES [H+]
Reaction SMILES (left to right): CC(C)(COP(=O)([O-])OP(=O)([O-])OC[C@H]1O[C@@H](N2C=NC3=C2N=CN=C3N)[C@H](O)[C@@H]1OP(=O)([O-])[O-])[C@@H](O)C(=O)NCCC(=O)NCCSC(=O)C1=CC=CC=C1.*N[C@@H](CCCC[NH3+])C(*)=O>>*N[C@@H](CCCCNC(=O)C1=CC=CC=C1)C(*)=O.CC(C)(COP(=O)([O-])OP(=O)([O-])OC[C@H]1O[C@@H](N2C=NC3=C2N=CN=C3N)[C@H](O)[C@@H]1OP(=O)([O-])[O-])[C@@H](O)C(=O)NCCC(=O)NCCS.[H+]
Status: approved, chemically balanced.

Enzymes curated in Swiss-Prot (1 proteins, 1 organisms):
- Aspergillus flavus (strain ATCC 200026 / FGSC A1120 / IAM 13836 / NRRL 3357 / JCM 12722 / SRRC 167): gcnE, Histone acetyltransferase gcnE (A0A7U2QYM2; physiological direction left-to-right; experimental; PMID:39601562)

Literature: PMID:39601562

These participants make up RHEA:83531: benzoyl-CoA + L-lysyl-[protein] = N(6)-benzoyl-L-lysyl-[protein] + CoA + H(+)
Gene Ontology function: GO:0140186 protein N-acyltransferase activity
Specific form of: an acyl-CoA + L-lysyl-[protein] = N(6)-acyl-L-lysyl-[protein] + CoA + H(+) (RHEA:53916)
